MNXR131925: (2E,6E)-farnesyl diphosphate synthase

Reaction: 2 diphosphate + farnesyl diphosphate = dimethylallyl diphosphate + 3 H(+) + 2 isopentenyl diphosphate
Mass and charge balanced.
Compounds:
- diphosphate (MNXM11; chebi:33019), HO7P2, charge -3, SMILES [H]OP(=O)([O-])OP(=O)([O-])[O-]
- farnesyl diphosphate (MNXM1363834; chebi:50277), C15H28O7P2, charge 0, SMILES CC(C)=CCCC(C)=CCCC(C)=CCOP(=O)(O)OP(=O)(O)O
- dimethylallyl diphosphate (MNXM132; chebi:57623), C5H9O7P2, charge -3, SMILES CC(C)=CCOP(=O)([O-])OP(=O)([O-])[O-]
- H(+) (MNXM1; mnx:PROTON), H, charge 1, SMILES [H+]
- isopentenyl diphosphate (MNXM83; chebi:128769), C5H9O7P2, charge -3, SMILES C=C(C)CCOP(=O)([O-])OP(=O)([O-])[O-]
EC numbers: 2.5.1.10 ((2E,6E)-farnesyl diphosphate synthase)

The same reaction in each source database:
- SABIO-RK 13298: Dimethylallyl diphosphate + 2 Isopentenyl diphosphate = 2 Diphosphate + trans,trans-Farnesyl diphosphate
